glmS regulon
Bacillus clausii KSM-K16, RegPrecise 3

Biological process: Amino sugar metabolism
Effector: Glucosamine-6-phosphate
Regulator family: RF00234
Regulog: glmS - Bacillales
Regulator type: RNA regulatory element
Size: 1 genes in 1 operons
Method: comparative genomics reconstruction; positions are relative to the first gene's start codon

Regulated operons:
- glmS. Element: CATACACCAAAGCGC... at -224 (score 114.6). Genes: glmS (ABC0245): Glucosamine--fructose-6-phosphate aminotransferase [isomerizing] (EC 2.6.1.16).
